Organism: Mus musculus
Source: TRRUST v2
Content: regulatory links found by sentence-based text mining and checked by hand

Activated targets (1):
- Nectin4 (nectin cell adhesion molecule 4): PMID 25387952

Transcription factor: Irf6 (interferon regulatory factor 6)
